cdh5 (ZFIN:ZDB-GENE-040816-1)
GO-CAM causal activity model. Organism: Danio rerio.

Annotated activities:
- cdh5 acts causally upstream of or within endothelial tube lumen extension involved in blood vessel lumen ensheathment [mutant phenotype: PMID 23698350]
- cdh5 acts causally upstream of or within negative regulation of angiogenesis [mutant phenotype: PMID 19345098]
- cdh5 acts causally upstream of or within cell adhesion involved in sprouting angiogenesis [genetic interaction: PMID 28264837]
- cdh5 acts causally upstream of or within cerebellum vasculature development [mutant phenotype: PMID 28429770]
- cdh5 acts causally upstream of or within blood vessel endothelial cell delamination involved in blood vessel lumen ensheathment [mutant phenotype: PMID 23698350]
- cdh5 acts causally upstream of or within regulation of vasculature development [genetic interaction: PMID 29744287]
- cdh5 acts causally upstream of or within angiogenic sprout fusion [mutant phenotype: PMID 28264837]
- cdh5 acts causally upstream of or within vasculature development [genetic interaction: PMID 28112401]
- cdh5 acts causally upstream of or within heart development [mutant phenotype: PMID 20098718]
- cdh5 acts causally upstream of or within blood vessel lumenization [mutant phenotype: PMID 20736288]
- cdh5 acts causally upstream of or within sprouting angiogenesis [mutant phenotype: PMID 19345098]
- cdh5 acts causally upstream of or within unidimensional cell growth [mutant phenotype: PMID 25373898]